Pathway figure: Complement system: an overview
Paper: Versatility of the complement system in neuroinflammation, neurodegeneration and brain homeostasis. Franca Orsini, et al. Front Cell Neurosci. 2014;8:380. PMC4224073, F1
Possible Homo sapiens genes, matched automatically to the figure's text: CRP, PLG, C1S, C1R, C2, C3, C4A, C4B, C5, C7, C6, C9

Caption: The complement system: an overview. Classical pathway (CP): C1q, the CP initiator, recognizes and binds antigen-antibody complexes or specific molecules, including β-amyloid, C reactive protein (CRP), DNA and apoptotic bodies. After binding, the C1r and C1s proteases subsequently cleave C4 and C2 to generate C4a, C4b, C2a, C2b, permitting the formation of C4b2a (CP C3 convertase). This complex cleaves C3 into C3a, which, in turn, acts as potent anaphylatoxin, and C3b that binds to the complex forming the C4b2a3b protein block (CP C5 convertase). Lectin pathway (LP): MBL, ficolin-1, ficolin-2, ficolin-3 and collectin-11, the LP initiators, recognize and bind high-density arrays of mannose, fucose and N-acetylated sugars exposed by pathogens or by self-altered cells. After binding, the MBL-associated serine proteases (MASPs), MASP-1 and -2, associated in complex with the above recognition molecules (MBL/ficolins), cleave C4 and C2, thereby forming C3 convertase and C5 convertase in a similar manner to that of the CP (Ehrnthaller et al., ). The role of the third serine protease, called MASP-3, remains unclear (Kjaer et al., ). Alternative pathway (AP): the activation of the AP is driven by a spontaneous hydrolysis of circulating C3 (called tick-over process) to form C3(H2O). This molecule then associates factor B and factor D to form C3bBb (AP C3 convertase). Similar to the C3 convertase generated in the CP and LP, this complex splits C3 into C3a and C3b, with the latter creating a new C3 convertase (AP amplification loop, dotted line), and/or binding C3 convertase already present to create the C3bBb3b complex (AP C5 convertase). Extrinsic pathway: the recent characterization of this activation pathway suggests that it is driven by activated proteolytic enzymes, including thrombin, plasmin, kallikrein, factor XIIa. Thrombin possesses its own C5 convertase activity and, under undefined conditions, has been shown to have the capacity to directly cleave C5 to generate the correspondent active fragments (Huber-Lang et al., ). Recently, it has been shown that the coagulation serine proteases are likewise able to cleave C3 (Markiewski et al., ; Amara et al., ). Terminal pathway: CP, AP, LP and the extrinsic pathway all converge at C5 convertase formation, activating a common cascade through the cleavage of C5 into the anaphylatoxin C5a and the active C5b. Finally, (1) C3b fragment binds the targeted cell allowing the assembly of C6, C7, C8 and C9 in a pore called membrane attack complex (C5b-9 or MAC), that causes the direct lysis of the cell; (2) many fragments, such as C3b and C4b as well as C5b, work as opsonins triggering an overactivation of the phagocytic response; (3) altogether complement components are able to orchestrate an adaptative immune reaction by communicating with multiple immune cells (Ricklin and Lambris, ) through different receptors, leading to a robust local and systemic inflammatory response.
